Organism: Nautilia profundicola (strain ATCC BAA-1463 / DSM 18972 / AmH)

Sub-pathway: CoA from (R)-pantothenate
Step 4 of 5: Phosphopantetheine adenylyltransferase, gene coaD (NAMH_0827), UniProt B9L9C2, EC 2.7.7.3
  (R)-4'-phosphopantetheine + ATP + H(+) = 3'-dephospho-CoA + diphosphate [RHEA:19801]
  Cofactors: Mg(2+)
  Location: Cytoplasm
  Function: Reversibly transfers an adenylyl group from ATP to 4'-phosphopantetheine, yielding dephospho-CoA (dPCoA) and pyrophosphate.
  Evidence for the pathway: by sequence model

Pathway: coenzyme A biosynthesis (cofactor biosynthesis) in Nautilia profundicola (strain ATCC BAA-1463 / DSM 18972 / AmH).
